Signaling in human glioblastoma cell lines after treatment with vascular endothelial growth factor (VEGF), irradiation and axitinib
Vascular Endothelial Growth Factor, Irradiation, and Axitinib Have Diverse Effects on Motility and Proliferation of Glioblastoma Multiforme Cells. Reinhardt Krcek, et al. Front Oncol. 2017;7:182. PMC5572260, Figure 4

Potential signaling in human glioblastoma cell lines after treatment with vascular endothelial growth factor (VEGF), irradiation and axitinib. VEGF activates multiple pathways including the Cdc42 and PLC pathways concerning cell migration and proliferation. It is supposed that stimulating effects of irradiation are mediated via enhanced synthesis of VEGF. Irradiation elevates VEGF biosynthesis of glioblastoma multiforme cells via MAPK activation. (A) Activation of the Cdc42 pathway by VEGF leads to an increased activation of Arp 2/3, HSP27, and ADF/cofilin resulting in an enhanced motility. Blockade of the VEGF-R2 by axitinib might decrease the activation of the Cdc42 pathway due to theoretical consideration resulting in a crucial decreased cell motility. (B) VEGF activates the PLC pathway which is involved in cell proliferation while axitinib might deactivate this pathway with impairment of cell proliferation. While motility is increased by VEGF, no positive effect on proliferation could be observed. This might be due to fully activated VEGF-pathways even under control conditions. Continuous arrows: evidence of the effect, dotted arrows: assumption of the effect.

Candidate Homo sapiens genes, from OCR of the figure and alias matching: CDC42, MAPKAPK2, PEG3
